Pathway figure: Regulatory pathway diagram of root response to Al toxicity stress in Shatian pomelo
Paper: Mechanisms of Aluminum Toxicity Impacting Root Growth in Shatian Pomelo. Jingfu Yan, et al. Int J Mol Sci. 2024 Dec;25(24). PMC11676325, F9
Possible Homo sapiens genes, matched automatically to the figure's text: EEF1B2P2, BHLHE22, APEX1, SOD1, SOD2, SOD3, CAT, CRAT, GLYAT, VIT, FBXO11, IGKV2D-18, MUC7, MCOLN1

Caption: Regulatory pathway diagram of root response to Al toxicity stress in Shatian pomelo. I: antioxidant enzymes; II: genes related to hormone synthesis; III: antioxidase-related genes; IV: ion-transporter-related genes; V: transcription-factor-related genes; VI: ion. Small red arrows indicate up-regulated gene expression, increased substance content, or enzyme activity. Small green arrows indicate down-regulated gene expression or reduced substance content
